N-Formyl maleamic acid (cpd16741) in ModelSEED biochemistry

formula C5H4NO4, charge -1, mass 142.0; SMILES O=CNC(=O)/C=C\C(=O)[O-]; InChIKey HSKSAKBZUITULZ-UPHRSURJSA-M

Synonyms: (2Z)-4-formamido-4-oxobut-2-enoate; (Z)-4-formamido-4-oxobut-2-enoate; N-formylmaleamate; N-formylmaleamic acid; N-Formylmaleamic acid; N-formylmaleamate anion

KEGG C18232; MetaCyc CPD-12278; ChEBI 59911; BiGG nfmalm

Formed in:
- O2 + 2,5-Dihydroxypyridine => H+ + N-Formyl maleamic acid (rxn12749, EC 1.13.11.9)
Consumed in:
- H2O + N-Formyl maleamic acid <=> Formate + H+ + Maleamate (rxn12748, EC 3.5.1.106)